MNXR138356: reaction in the MetaNetX namespace

Reaction: 2 NADH + Oxidized adrenal ferredoxin = a reduced  adrenodoxin + 2 NAD(+)
Not balanced or not checked.
Compounds:
- NADH (MNXM10; chebi:57945), C21H27N7O14P2, charge -2, SMILES NC(=O)C1=CN([C@@H]2O[C@H](COP(=O)([O-])OP(=O)([O-])OC[C@H]3O[C@@H](N4C=NC5=C4N=CN=C5N)[C@H](O)[C@@H]3O)[C@@H](O)[C@H]2O)C=CC1
- Oxidized adrenal ferredoxin (MNXM91675; biggM:adfdOX)
- a reduced  adrenodoxin (MNXM804; metacycM:Reduced-adrenal-ferredoxins), Fe2S2*8, charge 1, SMILES [*][*][Fe+2]1([*][*])[S-2][Fe+3]([*][*])([*][*])[S-2]1
- NAD(+) (MNXM8; chebi:57540), C21H26N7O14P2, charge -1, SMILES NC(=O)C1=CC=C[N+]([C@@H]2O[C@H](COP(=O)([O-])OP(=O)([O-])OC[C@H]3O[C@@H](N4C=NC5=C4N=CN=C5N)[C@H](O)[C@@H]3O)[C@@H](O)[C@H]2O)=C1

The same reaction in each source database:
- BiGG FRDO3r: 2 Nicotinamide adenine dinucleotide - reduced + Oxidized adrenal ferredoxin = 2 Nicotinamide adenine dinucleotide + Reduced adrenal ferredoxin
